HxlR - Bifidobacteriaceae
Bifidobacteriaceae, RegPrecise 3

Biological process: Hexulose metabolism
Regulator family: LacI
Regulator type: Transcription factor
Genomes: Bifidobacterium dentium Bd1 (5 genes); Bifidobacterium angulatum DSM 20098 (5 genes)
Most common sites: GTAGTTAACCGGTAAACAAA, ATAGTTAACCGGTAAACGAA, GTAGTTAACCGGTACACATG, GTTGTTAACCGATAAACGTA, AAACGTAACCGGTAAACTAA

Regulated gene orthologs, most conserved first:
- hxlP (Predicted hexulose permease): 2 of 2 genomes (BDP_0010, BIFANG_01235)
- usp (Predicted sugar phosphate isomerase/epimerase): 2 of 2 genomes (BDP_0011, BIFANG_01234)
- hxlK (Predicted hexulose kinase): 2 of 2 genomes (BDP_0012, BIFANG_01233)
- hxlA (3-hexulose 6-phosphate formaldehyde-lyase): 2 of 2 genomes (BDP_0013, BIFANG_01232)
- hxlB (Predicted 6-phospho-3-hexuloisomerase): 2 of 2 genomes (BDP_0014, BIFANG_01231)
